Text mining of the figure suggests these Homo sapiens genes: LBP, TLR4, MYD88, STAT1, TRAF6, CD14

Caption: Schematic overview of Toll-like receptor (TLR)4 signaling pathway. LPS interacts with circulating LPS-binding protein (LBP) and binds to TLR4 on the cell membrane with two co-receptors (CD14 and myeloid differentiation protein (MD)2), activating myeloid differentiation factor (MyD)88-dependent and (MyD)88-independent TLR4 signaling via different adaptor proteins. The MyD88-dependent pathway signals through activation of iκB kinase (IKK) and mitogen activated protein kinase (MAPK) pathways, which in turn leads to activation of transcription factors nuclear factor (NF)-κB and activator protein (AP)-1, respectively, and controls the expression of pro-inflammatory cytokines and other immune related genes. In addition, phosphatidylinositol 3-kinase (PI3K) and AKT are also important factors downstream of MyD88 that mediate NF-κB activation. The MyD88-independent pathway is mediated by the TIR domain-containing adaptor inducing interferon-β (TRIF), which activates interferon regulatory (IRF)3 and induces the expression of interferon (IFN)-β and IFN-responsive genes
Paper: Toll-like receptor 4 signaling in liver injury and hepatic fibrogenesis. Jinsheng Guo, et al. Fibrogenesis Tissue Repair. 2010;3:21-21. PMC2984459, F1
Pathway figure: Schematic overview of Toll-like receptor (TLR)4 signaling pathway
